Primary Hyperoxaluria II, PH2 (SMP0000558, PW000534)

Organism: Homo sapiens
Category: Metabolite Pathway / Disease

Summary:
Primary hyperolaria type 2 (PH2) is a rare condition resulting from glyoxylate reductase/hydroxypyruvate reductase (GR/HPR) enzyme deficiency. PH2 results in calcium oxalate (also known as oxalic acid) deposits and end-stage renal disease. These deposits may cause kidney damage or failure.

Proteins:
Glyoxylate reductase/hydroxypyruvate reductase (GRHPR, Q9UBQ7); Lactoylglutathione lyase (GLO1, Q04760); Aldehyde dehydrogenase, mitochondrial (ALDH2, P05091); Acyl-coenzyme A thioesterase 12 (ACOT12, Q8WYK0); Acetyl-coenzyme A synthetase, cytoplasmic (ACSS2, Q9NR19); Acetyl-CoA acetyltransferase, mitochondrial (ACAT1, P24752); Pyruvate dehydrogenase E1 component subunit beta, mitochondrial (PDHB, P11177); Pyruvate carboxylase, mitochondrial (PC, P11498); Ferricytochrome c; Ferrocytochrome c; Hydroxyacylglutathione hydrolase, mitochondrial (HAGH, Q16775); Acylphosphatase-1 (ACYP1, P07311); Phosphoenolpyruvate carboxykinase, cytosolic [GTP] (PCK1, P35558); Pyruvate kinase isozymes R/L (PKLR, P30613); Malate dehydrogenase, cytoplasmic (MDH1, P40925); NADP-dependent malic enzyme (ME1, P48163); Probable D-lactate dehydrogenase, mitochondrial (LDHD, Q86WU2); L-lactate dehydrogenase A chain (LDHA, P00338); Acetyl-CoA carboxylase 1 (ACACA, Q13085); Pyruvate dehydrogenase E1 component subunit alpha, somatic form, mitochondrial (PDHA1, P08559); Dihydrolipoyllysine-residue acetyltransferase component of pyruvate dehydrogenase complex, mitochondrial (DLAT, P10515); Dihydrolipoyl dehydrogenase, mitochondrial (DLD, P09622); Aldose reductase (AKR1B1, P15121)

Metabolites:
Acetaldehyde; Acetic acid; Acetoacetyl-CoA; Acetyl adenylate; Acetyl-CoA; Acetylphosphate; Adenosine diphosphate; Adenosine monophosphate; Adenosine triphosphate; Carbon dioxide; Coenzyme A; D-Lactaldehyde; D-Lactic acid; Dihydrolipoamide; Glutathione; Guanosine diphosphate; Guanosine triphosphate; Hydrogen Ion; Hydrogen carbonate; L-Lactic acid; L-Malic acid; Lactaldehyde; Lipoamide; Malonyl-CoA; NAD; NADH; NADP; NADPH; Oxalacetic acid; Phosphate; Phosphoenolpyruvic acid; Phosphoric acid; Propylene glycol; Pyrophosphate; Pyruvaldehyde; Pyruvic acid; S-Acetyldihydrolipoamide-E; S-Lactoylglutathione; Water

Steps:
1. Adenosine monophosphate + Acetoacetyl-CoA + Pyrophosphate => Acetyl adenylate + Adenosine triphosphate + Acetaldehyde; catalysed by Acetyl-coenzyme A synthetase, cytoplasmic (ACSS2); EC 6.2.1.1; in Cytosol
2. Acetaldehyde + NAD + Water => Hydrogen Ion + Acetic acid + NADH; catalysed by Aldehyde dehydrogenase, mitochondrial (ALDH2); EC 1.2.1.3; in Mitochondrion
3. Adenosine triphosphate + Acetic acid <=> Acetyl adenylate + Pyrophosphate; catalysed by Acetyl-coenzyme A synthetase, cytoplasmic (ACSS2); EC 6.2.1.1; in Cytoplasm
4. NAD + L-Malic acid <=> Hydrogen Ion + NADH + Oxalacetic acid; catalysed by Malate dehydrogenase, cytoplasmic (MDH1); in Cytoplasm
5. Oxalacetic acid + Guanosine triphosphate <=> Carbon dioxide + Phosphoenolpyruvic acid + Guanosine diphosphate; catalysed by Phosphoenolpyruvate carboxykinase, cytosolic [GTP] (PCK1); EC 4.1.1.32; in Cytoplasm
6. Acetoacetyl-CoA + Coenzyme A => 2 Acetyl-CoA; catalysed by Acetyl-CoA acetyltransferase, mitochondrial (ACAT1); EC 2.3.1.9; in Mitochondrion
7. Hydrogen carbonate + Adenosine triphosphate + Acetyl-CoA => Malonyl-CoA + Phosphoric acid + Adenosine diphosphate; catalysed by Acetyl-CoA carboxylase 1 (ACACA); in Cytoplasm
8. Water + Acetyl-CoA => Coenzyme A + Acetic acid; catalysed by Acyl-coenzyme A thioesterase 12 (ACOT12); EC 3.1.2.1; in Cytoplasm
9. Hydrogen Ion + NADPH + Lactaldehyde => Propylene glycol + NADP; catalysed by Aldose reductase (AKR1B1); EC 1.1.1.21; in Cytoplasm
10. Water + S-Lactoylglutathione => D-Lactic acid + Hydrogen Ion + Glutathione; catalysed by Hydroxyacylglutathione hydrolase, mitochondrial (HAGH); EC 3.1.2.6; in Cytoplasm
11. 2 Ferricytochrome c + D-Lactic acid <=> 2 Ferrocytochrome c + 2 Hydrogen Ion + Pyruvic acid; catalysed by Probable D-lactate dehydrogenase, mitochondrial (LDHD); EC 1.1.2.4; in Mitochondrion
12. Pyruvic acid + Hydrogen carbonate + Adenosine triphosphate => Oxalacetic acid + Adenosine diphosphate + Phosphate; catalysed by Pyruvate carboxylase, mitochondrial (PC); EC 6.4.1.1; in Cytoplasm
13. Pyruvic acid + Adenosine triphosphate <=> Adenosine diphosphate + Phosphoenolpyruvic acid; catalysed by Pyruvate kinase PKLR (PKLR); EC 2.7.1.40; in Cytoplasm
14. D-Lactaldehyde + NAD <=> Hydrogen Ion + Pyruvaldehyde + NADH; catalysed by Glyoxylate reductase/hydroxypyruvate reductase (GRHPR); in Cytoplasm
15. Acetylphosphate + Water => Acetic acid + Phosphoric acid; catalysed by Acylphosphatase-1 (ACYP1); EC 3.6.1.7; in Cytoplasm
16. S-Lactoylglutathione <=> Pyruvaldehyde + Glutathione; catalysed by Lactoylglutathione lyase (GLO1); EC 4.4.1.5; in Cytoplasm
17. L-Lactic acid + NAD <=> Pyruvic acid + Hydrogen Ion + NADH; catalysed by L-lactate dehydrogenase A chain (LDHA); EC 1.1.1.27; in Cytoplasm
18. L-Malic acid [Mitochondrion] + NADP [Mitochondrion] <=> Carbon dioxide [Mitochondrion] + Hydrogen Ion [Cytoplasm] + Pyruvic acid [Cytoplasm] + NADPH [Mitochondrion]; catalysed by NADP-dependent malic enzyme (ME1) in Mitochondrion; EC 1.1.1.40
19. Lipoamide + Pyruvic acid => Carbon dioxide + S-Acetyldihydrolipoamide-E; catalysed by Pyruvate dehydrogenase E1 (PDHB, PDHA1); EC 1.2.4.1; in Mitochondrion
20. Coenzyme A + S-Acetyldihydrolipoamide-E => Dihydrolipoamide + Acetyl-CoA; catalysed by Dihydrolipoyllysine-residue acetyltransferase component of pyruvate dehydrogenase complex, mitochondrial (DLAT); EC 2.3.1.12; in Cytoplasm
21. NAD + Dihydrolipoamide => Lipoamide + Hydrogen Ion + NADH; catalysed by Dihydrolipoyl dehydrogenase E3 (DLD); EC 1.8.1.4; in Mitochondrion

Linked pathways:
Ketone Body Metabolism (SMP0000071) via Acetoacetyl-CoA; Valine, Leucine, and Isoleucine Degradation (SMP0000032) via Pyruvic acid; Glycolysis (SMP0000040) via Phosphoenolpyruvic acid; Nicotinate and Nicotinamide Metabolism (SMP0000048) via Pyruvic acid; Citric Acid Cycle (SMP0000057) via Oxalacetic acid; Glycine and Serine Metabolism (SMP0000004) via Pyruvaldehyde; Propanoate Metabolism (SMP0000016) via Acetyl-CoA

References:
PMID 20301742, PMID 24363178, PMID 7918683, PMID 8048912, PMID 14702039, PMID 18351441, PMID 1896471, PMID 3126495, PMID 1445295, PMID 8490617, PMID 8325643, PMID 21726808, PMID 8786100